GMP biosynthesis via salvage pathway in Staphylococcus epidermidis (strain ATCC 35984 / DSM 28319 / BCRC 17069 / CCUG 31568 / BM 3577 / RP62A)

Class: Purine metabolism

Sub-pathway: GMP from guanine
Step 1 of 1: Hypoxanthine-guanine phosphoribosyltransferase, gene hpt (SERP0149), UniProt Q5HRP4, EC 2.4.2.8
  hypoxanthine + 5-phospho-alpha-D-ribose 1-diphosphate => IMP + diphosphate [RHEA:17973]
  guanine + 5-phospho-alpha-D-ribose 1-diphosphate => GMP + diphosphate [RHEA:25424]
  Cofactors: Mg(2+)
  Location: Cytoplasm
  Evidence for the pathway: by similarity
